Organism: Ruminiclostridium cellulolyticum (strain ATCC 35319 / DSM 5812 / JCM 6584 / H10) (Clostridium cellulolyticum)

Sub-pathway: XMP from xanthine
Step 1 of 1: Xanthine phosphoribosyltransferase, gene xpt (Ccel_1405), UniProt B8I1G1, EC 2.4.2.22
  XMP + diphosphate = xanthine + 5-phospho-alpha-D-ribose 1-diphosphate [RHEA:10800]
  Location: Cytoplasm
  Function: Converts the preformed base xanthine, a product of nucleic acid breakdown, to xanthosine 5'-monophosphate (XMP), so it can be reused for RNA or DNA synthesis.
  Evidence for the pathway: by sequence model

Pathway: XMP biosynthesis via salvage pathway (purine metabolism) in Ruminiclostridium cellulolyticum (strain ATCC 35319 / DSM 5812 / JCM 6584 / H10) (Clostridium cellulolyticum).
